8,9-EET (Homo sapiens): relations recorded in Recon X
These relations were computed from reaction records, so a cited paper may support only one of the underlying steps.

8,9-EET is produced from arachidonate [PMID 7625847, 8631948, 8651708, 8913342, 9866708, 11451964 and 1 more].